# glycosyltransferase
KEGG ortholog K15929
Symbol: jadS
EC: 2.4.1.-

[Reactions catalysed]
- Jadomycin A <=> Jadomycin B (R06670)

[Pathways]
- Biosynthesis of type II polyketide products (map01057)
- Biosynthesis of secondary metabolites (map01110)

[Cross-references]
- CAZy: GT1

[References]
- Borissow CN et al. Stereochemical integrity of oxazolone ring-containing jadomycins. Chembiochem 8:1198-203 (2007) doi:10.1002/cbic.200700204
- Jakeman DL et al. Substrate flexibility of a 2,6-dideoxyglycosyltransferase. Chem Commun (Camb) 3738-40 (2006) doi:10.1039/b608847c
